Regulated entity: SHPRH
Type: protein
Organism: Homo sapiens
Identifier: Q149N8
Protein name: E3 ubiquitin-protein ligase SHPRH

Curated causal relations that act on it:
1. Ub:E2 (complex: E2 conjugating enzyme, Ubiquitin) up-regulates the activity of SHPRH by ubiquitination.
  Evidence (PMID 34199813; Homo sapiens): The ubiquitination process is mediated sequentially by three classes of enzymes consisting of a Ub-activating enzyme E1, a Ub-conjugating enzyme E2, and a Ub ligase E3. Ub is first activated by E1 in an adenosine 5′-triphosphate (ATP)-dependent manner t